fbxo7 (ZFIN:ZDB-GENE-050913-68)
Organism: Danio rerio
Type: Gene Ontology causal activity model

Annotated activities:
- fbxo7 acts causally upstream of or within musculoskeletal movement [mutant phenotype: PMID 23133663]
Other statements:
- fbxo7 has no recorded location [no data found: GO_REF:0000015]